Organism: Thermosipho melanesiensis (strain DSM 12029 / CIP 104789 / BI429)

Sub-pathway: AMP from IMP
Step 1 of 2: Adenylosuccinate synthetase, gene purA (Tmel_0313), UniProt A6LJT4, EC 6.3.4.4
  IMP + L-aspartate + GTP = N(6)-(1,2-dicarboxyethyl)-AMP + GDP + phosphate + 2 H(+) [RHEA:15753]
  Cofactors: Mg(2+)
  Location: Cytoplasm
  Evidence for the pathway: by sequence model

Pathway: AMP biosynthesis via de novo pathway (purine metabolism) in Thermosipho melanesiensis (strain DSM 12029 / CIP 104789 / BI429).
